2 3,5-Diiodo-L-tyrosine + Hydrogen peroxide <=> Thyroxine + Dehydroalanine + 2 H2O
KEGG reaction R03208

Equation
2 3,5-Diiodo-L-tyrosine + Hydrogen peroxide <=> Thyroxine + Dehydroalanine + 2 H2O

Compounds
* H2O (C00001, H2O)
* Hydrogen peroxide (C00027, H2O2)
* 3,5-Diiodo-L-tyrosine (C01060, C9H9I2NO3)
* Thyroxine (C01829, C15H11I4NO4)
* Dehydroalanine (C02218, C3H5NO2)

Substrate-product pairs
* 3,5-Diiodo-L-tyrosine / Thyroxine (RC00878)
* 3,5-Diiodo-L-tyrosine / Dehydroalanine (RC01037)

Pathways
* Tyrosine metabolism (map00350)
* Metabolic pathways (map01100)

Modules
* Thyroid hormone biosynthesis, tyrosine => triiodothyronine/thyroxine (M00043)

Enzymes
* iodide peroxidase (EC 1.11.1.8)

Orthologs
* thyroid peroxidase (TPO, K00431): human TPO

Comment
* thyroid peroxidase, TPO
* reaction on thyroglobulin (see R08523)
